Transferred to 1.14.14.175
EC 1.14.13.190
Class: Oxidoreductases > Acting on paired donors, with incorporation or reduction of molecular oxygen > With NADH or NADPH as one donor, and incorporation of one atom of oxygen into the other donor

Comment
  Transferred entry: ferruginol synthase. Now EC 1.14.14.175, ferruginol synthase

History
  EC 1.14.13.190 created 2014, modified 2015, deleted 2020
